Kinetic measurements of one enzymatic reaction (part 1 of 2)
Bombyx mori: deoxynucleoside kinase (EC 2.7.1.145), Q9BKL3. Source: Deoxyribonucleoside kinases belonging to the thymidine kinase 2 (TK2)-like group vary significantly in substrate specificity, kinetics and feed-back regulation (PMID 11812127).
  forward direction; rate law Hill Cooperativity; recombinant; pH 7.8, 37 °C; Vmax 5.667e-05 katal g^-1, Hill coefficient(Thymidine) 1.8, S_half(Thymidine) 1.53e-05 M, concentration(ATP) 0.00015 M
  forward direction; inhibited by dTTP; rate law Competitive inhibition; recombinant; pH 7.8, 37 °C; concentration(Thymidine) 1e-05 M, Ki(dTTP) 1.5e-08 ± 2e-09 M, Km(ATP) 1.4e-06 M
  forward direction; inhibited by dTTP; rate law Competitive inhibition; recombinant; pH 7.8, 37 °C; Km(ATP) 1.4e-06 M, concentration(Thymidine) 1e-05 M, Ki(dTTP) 1.5e-08 ± 2e-09 M
Dictyostelium discoideum: thymidine kinase (EC 2.7.1.21), thyB (Q27564). Source: Dictyostelium discoideum salvages purine deoxyribonucleosides by highly specific bacterial-like deoxyribonucleoside kinases (PMID 17448496).
  forward direction; rate law Michaelis-Menten; recombinant; pH 8, 22 °C; Vmax 0.0002933 ± 1.667e-06 mol s^-1 g^-1, concentration(Thymidine) 1e-06 to 0.0001 M, kcat/Km(Thymidine) 1.5e+06 M^-1 s^-1, concentration(ATP) 0.0025 M, Km(Thymidine) 5.1e-06 ± 2.9e-06 M, kcat 7.5 s^-1
Dictyostelium discoideum: deoxyadenosine kinase (EC 2.7.1.76), dak (Q54YL2). Source: Dictyostelium discoideum salvages purine deoxyribonucleosides by highly specific bacterial-like deoxyribonucleoside kinases (PMID 17448496).
  forward direction; rate law Michaelis-Menten; recombinant; pH 8, 22 °C; concentration(ATP) 0.0025 M, Km(Thymidine) 4e-06 ± 1e-06 M, concentration(Thymidine) 1e-06 to 0.0001 M, kcat/Km(Thymidine) 2000 M^-1 s^-1, Vmax 2.833e-07 ± 1.667e-08 mol s^-1 g^-1, kcat 0.0081 s^-1
Drosophila melanogaster: deoxynucleoside kinase (EC 2.7.1.145), dnk (Q9XZT6). Source: Cloning and characterization of the multisubstrate deoxyribonucleoside kinase of Drosophila melanogaster (PMID 10446143).
  forward direction; rate law Michaelis-Menten; recombinant; pH 8, 37 °C; concentration(ATP) 0.0025 M, Vmax 6.667e-05 mol s^-1 g^-1, Km(Thymidine) 1.6e-06 M, Vmax/Km(Thymidine) 41.67 l g^-1 s^-1
  forward direction; inhibited by 2'-Deoxyuridine; concentration(Deoxythymidine) 1e-06 M, concentration(ATP) 0.0025 M, IC50(Deoxyuridine) 3.02e-05 ± 6.8e-06 M
  forward direction; inhibited by Cytarabine; IC50(1-beta-D-Arabinofuranosylcytosine) 5.34e-05 ± 1.89e-05 M, concentration(Deoxythymidine) 1e-06 M, concentration(ATP) 0.0025 M
  forward direction; inhibited by Zalcitabine; concentration(Deoxythymidine) 1e-06 M, IC50(2',3'-Dideoxycytidine) 0.00076 ± 8e-06 M, concentration(ATP) 0.0025 M
  forward direction; inhibited by 2',2'-Difluorodeoxycytidine; IC50(2',2'-Difluorodeoxycytidine) 0.000145 ± 1e-06 M, concentration(Deoxythymidine) 1e-06 M, concentration(ATP) 0.0025 M
  forward direction; inhibited by 1-beta-D-Arabinofuranosylthymine; concentration(ATP) 0.0025 M, concentration(Deoxythymidine) 1e-06 M, IC50(1-beta-D-Arabinofuranosylthymine) 6.48e-05 ± 2.77e-05 M
  forward direction; inhibited by 3'-Azido-2',3'-dideoxythymidine; concentration(ATP) 0.0025 M, IC50(3'-Azido-2',3'-dideoxythymidine) 4.19e-05 ± 1.29e-05 M, concentration(Deoxythymidine) 1e-06 M
  forward direction; inhibited by 1-beta-D-Arabinofuranosyluracil; IC50(1-beta-D-Arabinofuranosyluracil) 0.00057 ± 6.6e-05 M, concentration(Deoxythymidine) 1e-06 M, concentration(ATP) 0.0025 M
  forward direction; inhibited by E-5-(2-Bromovinyl)-1-beta-D-arabinofuranosyluracil; concentration(Deoxythymidine) 1e-06 M, IC50(E-5-(2-Bromovinyl)-1-beta-D-arabinofuranosyluracil) 2.77e-05 ± 1e-05 M, concentration(ATP) 0.0025 M
  forward direction; inhibited by 1-(2-Deoxy-2-fluoro-beta-D-arabinofuranosyl)-5-iodouracil; concentration(Deoxythymidine) 1e-06 M, IC50(1-(2-Deoxy-2-fluoro-beta-D-arabinofuranosyl)-5-iodouracil) 1.63e-05 ± 1e-07 M, concentration(ATP) 0.0025 M
Drosophila melanogaster: deoxynucleoside kinase (EC 2.7.1.145), dnk (Q9XZT6). Source: Functional expression of a multisubstrate deoxyribonucleoside kinase from Drosophila melanogaster and its C-terminal deletion mutants (PMID 10692477).
  forward direction; rate law Michaelis-Menten; recombinant; pH 8, 37 °C; Vmax 0.0004917 mol s^-1 g^-1, concentration(Thymidine) 2e-07 to 2e-05 M, kcat 14.2 s^-1, kcat/Km(Thymidine) 1.2e+07 M^-1 s^-1, concentration(ATP) 0.0025 M, Km(Thymidine) 1.2e-06 M
  forward direction; concentration(Thymidine) 0 to 1e-05 M, Km(Thymidine) 1.7e-06 M, concentration(ATP) 0.0025 M
  forward direction; concentration(ATP) 0.0025 M, Km(Thymidine) 1.7e-06 M, concentration(Thymidine) 0 to 1e-05 M
  forward direction; concentration(Thymidine) 0 to 1e-05 M, concentration(ATP) 0.0025 M, Km(Thymidine) 2.5e-06 M
Drosophila melanogaster: deoxynucleoside kinase (EC 2.7.1.145), dnk (Q9XZT6). Source: Deoxyribonucleoside kinases belonging to the thymidine kinase 2 (TK2)-like group vary significantly in substrate specificity, kinetics and feed-back regulation (PMID 11812127).
  forward direction; inhibited by dTTP; rate law Competitive inhibition; recombinant; pH 7.8, 37 °C; Ki(dTTP) 5.3e-09 ± 1.3e-09 M, Km(ATP) 3e-06 M, concentration(Thymidine) 1e-05 M
Drosophila melanogaster: deoxynucleoside kinase (EC 2.7.1.145), dnk (Q9XZT6). Source: Active site mutants of Drosophila melanogaster multisubstrate deoxyribonucleoside kinase (PMID 12823558).
  forward direction; rate law Michaelis-Menten; recombinant; pH 7.6, 37 °C; concentration(ATP) 0.0025 M, Vmax 7.25e-05 mol s^-1 g^-1, Km(Thymidine) 2.5e-06 M
  forward direction; Vmax 0 to 1.667e-08 mol s^-1 g^-1, concentration(ATP) 0.0025 M, Km(Thymidine) 3.1e-06 M
  forward direction; concentration(ATP) 0.0025 M, Vmax 1.55e-06 mol s^-1 g^-1, Km(Thymidine) 2.2e-05 M
Drosophila melanogaster: deoxynucleoside kinase (EC 2.7.1.145), dnk (Q9XZT6). Source: Four deoxynucleoside kinase activities from Drosophila melanogaster are contained within a single monomeric enzyme, a new multifunctional deoxynucleoside kinase (PMID 9461577).
  forward direction; tissue Schneider S2 cell; rate law Michaelis-Menten; pH 8, 37 °C; Km(Thymidine) 9e-07 M, Vmax 0.00049 mol s^-1 g^-1, concentration(ATP) 0.0025 M, kcat/Km(Thymidine) 1.6e+07 M^-1 s^-1, kcat 15 s^-1, concentration(Thymidine) 5e-08 to 1e-05 M
  forward direction; tissue Schneider S2 cell; rate law Michaelis-Menten; pH 8, 37 °C; concentration(ATP) 1e-07 to 0.0001 M, Km(ATP) 2.2e-06 M, concentration(Thymidine) 5e-07 to 2e-06 M
  forward direction; tissue Schneider S2 cell; inhibited by 2'-Deoxycytidine; rate law Competitive inhibition; pH 8, 37 °C; concentration(ATP) 0.0025 M, Ki(2'-Deoxycytidine) 1e-06 M, concentration(Thymidine) 1e-05 M
  forward direction; tissue Schneider S2 cell; inhibited by Deoxyadenosine; rate law Competitive inhibition; pH 8, 37 °C; concentration(ATP) 0.0025 M, concentration(Thymidine) 1e-05 M, Ki(Deoxyadenosine) 2e-05 M
  forward direction; tissue Schneider S2 cell; inhibited by Deoxyguanosine; rate law Competitive inhibition; pH 8, 37 °C; Ki(Deoxyguanosine) 0.0001 M, concentration(Thymidine) 1e-05 M, concentration(ATP) 0.0025 M
Epstein-Barr virus: thymidine kinase (EC 2.7.1.21).
  forward direction; rate law Michaelis-Menten; recombinant; pH 7.5, 37 °C; concentration(ATP) 1e-06 to 0.0005 M, Km(ATP) 3e-05 ± 7.15e-06 M, concentration(Thymidine) 2.35e-06 M, kcat/Km(ATP) 936.9 M^-1 s^-1, kcat 0.0281 ± 0.00813 s^-1
Homo sapiens: thymidine kinase (EC 2.7.1.21).
  forward direction; rate law Hill Cooperativity; recombinant; pH 7.6; concentration(Thymidine) 1e-06 to 0.000321 M, Vmax 2.147e-05 ± 1.2e-06 mol s^-1 g^-1, concentration(ATP) 0.002 M, Hill coefficient(Thymidine) 0.5, S_half(Thymidine) 1.3e-05 ± 3e-06 M
  forward direction; rate law Hill Cooperativity; recombinant; pH 7.6; concentration(ATP) 5e-06 to 0.002 M, Vmax 1.74e-05 ± 5e-08 mol s^-1 g^-1, Hill coefficient(ATP) 0.7, concentration(Thymidine) 0.0001 M, S_half(ATP) 2.5e-05 ± 3e-06 M
  forward direction; rate law Noncompetitive inhibition; recombinant; pH 7.6; Ki(2'-Deoxycytidine) 4e-05 ± 7e-07 M, concentration(Thymidine) 1e-06 to 0.000321 M, concentration(ATP) 0.002 M
  forward direction; rate law Competitive inhibition; recombinant; pH 7.6; Ki(dCTP) 7.9e-07 ± 2e-07 M, concentration(ATP) 0.002 M, concentration(Thymidine) 1e-06 to 0.000321 M
  forward direction; rate law Competitive inhibition; recombinant; pH 7.6; concentration(ATP) 0.002 M, Ki(dTTP) 2e-06 ± 5e-07 M, concentration(Thymidine) 1e-06 to 0.000321 M
Homo sapiens: thymidine kinase (EC 2.7.1.21), TK2 (O00142). Source: Cloning and characterization of the multisubstrate deoxyribonucleoside kinase of Drosophila melanogaster (PMID 10446143).
  forward direction; inhibited by 2'-Deoxyuridine; concentration(ATP) 0.0025 M, IC50(Deoxyuridine) 0.00014 ± 5.3e-05 M, concentration(Deoxythymidine) 1e-06 M
  forward direction; inhibited by 1-beta-D-Arabinofuranosylthymine; concentration(ATP) 0.0025 M, concentration(Deoxythymidine) 1e-06 M, IC50(1-beta-D-Arabinofuranosylthymine) 0.000285 ± 9.4e-05 M
  forward direction; inhibited by 3'-Azido-2',3'-dideoxythymidine; IC50(3'-Azido-2',3'-dideoxythymidine) 5.48e-06 ± 9.7e-07 M, concentration(Deoxythymidine) 1e-06 M, concentration(ATP) 0.0025 M
  forward direction; inhibited by 2',3'-Dideoxythymidine; concentration(Deoxythymidine) 1e-06 M, IC50(2',3'-Dideoxythymidine) 2.86e-05 ± 5.4e-06 M, concentration(ATP) 0.0025 M
  forward direction; inhibited by Stavudine; IC50(2',3'-Didehydro-3'-deoxythymidine) 0.000183 ± 7e-06 M, concentration(Deoxythymidine) 1e-06 M, concentration(ATP) 0.0025 M
  forward direction; inhibited by E-5-(2-Bromovinyl)-1-beta-D-arabinofuranosyluracil; IC50(E-5-(2-Bromovinyl)-1-beta-D-arabinofuranosyluracil) 4.34e-05 ± 5.8e-06 M, concentration(ATP) 0.0025 M, concentration(Deoxythymidine) 1e-06 M
  forward direction; inhibited by E-5-(2-Bromovinyl)-2'-deoxyuridine; concentration(Deoxythymidine) 1e-06 M, concentration(ATP) 0.0025 M, IC50(E-5-(2-Bromovinyl)-2'-deoxyuridine) 3.4e-07 ± 1e-07 M
  forward direction; inhibited by 5-Fluoro-2'-deoxyuridine; concentration(ATP) 0.0025 M, IC50(5-Fluoro-2'-deoxyuridine) 3.61e-05 ± 5.5e-06 M, concentration(Deoxythymidine) 1e-06 M
  forward direction; inhibited by 1-(2-Deoxy-2-fluoro-beta-D-arabinofuranosyl)-5-iodouracil; concentration(ATP) 0.0025 M, IC50(1-(2-Deoxy-2-fluoro-beta-D-arabinofuranosyl)-5-iodouracil) 6.46e-05 ± 4.2e-06 M, concentration(Deoxythymidine) 1e-06 M
Homo sapiens: thymidine kinase (EC 2.7.1.21), TK2 (O00142). Source: Diverging Substrate Specificity of Pure Human Thymidine Kinases 1 and 2 Against Antiviral Dideoxynucleosides (PMID 2026611).
  forward direction; tissue spleen; rate law Biphasic; pH 8, 22 °C; Km(Thymidine) 1.6e-05 M, concentration(ATP) 0.0025 M, Vmax/Km(Thymidine) 31.1 l g^-1 s^-1, Km(Thymidine) 3e-07 M, Hill coefficient(Thymidine) 0.5, Vmax 9.333e-06 mol s^-1 g^-1
  forward direction; tissue spleen; rate law Michaelis-Menten; pH 8, 22 °C; concentration(ATP) 0 to 0.0025 M, Km(ATP) 2e-06 M, concentration(Thymidine) 1e-05 M
  forward direction; tissue spleen; inhibited by 3'-Azido-2',3'-dideoxythymidine; rate law Competitive inhibition; pH 8, 22 °C; concentration(Thymidine) 0 to 1e-05 M, Ki(3'-Azido-2',3'-dideoxythymidine) 2e-06 M, concentration(ATP) 0.0025 M
  forward direction; tissue spleen; inhibited by 3'-Fluoro-2',3'-dideoxythymidine; rate law Competitive inhibition; pH 8, 22 °C; concentration(Thymidine) 0 to 1e-05 M, Ki(3'-Fluoro-2',3'-dideoxythymidine) 1e-05 M, concentration(ATP) 0.0025 M
  forward direction; tissue spleen; inhibited by 2',3'-Didehydro-2',3'-dideoxythymidine; rate law Competitive inhibition; pH 8, 22 °C; Ki(2',3'-Didehydro-2',3'-dideoxythymidine) 7.8e-05 M, concentration(ATP) 0.0025 M, concentration(Thymidine) 0 to 1e-05 M
  forward direction; tissue spleen; inhibited by 5-Fluorodeoxyuridine; rate law Competitive inhibition; pH 8, 22 °C; concentration(Thymidine) 0 to 1e-05 M, Ki(5-Fluorodeoxyuridine) 1.3e-05 M, concentration(ATP) 0.0025 M
  forward direction; tissue spleen; inhibited by 2'-Deoxyuridine; rate law Competitive inhibition; pH 8, 22 °C; concentration(Thymidine) 0 to 1e-05 M, concentration(ATP) 0.0025 M, Ki(2'-Deoxyuridine) 7.5e-05 M
  forward direction; tissue spleen; inhibited by 2'-Deoxycytidine; rate law Competitive inhibition; pH 8, 22 °C; concentration(Thymidine) 0 to 1e-05 M, concentration(ATP) 0.0025 M, Ki(2'-Deoxycytidine) 0.00063 M
  forward direction; tissue spleen; inhibited by dTTP; rate law Competitive inhibition; pH 8, 22 °C; Ki(dTTP) 7e-06 M, concentration(Thymidine) 0 to 1e-05 M, concentration(ATP) 0.0025 M
  forward direction; tissue spleen; inhibited by dCTP; rate law Inhibition; pH 8, 22 °C; concentration(ATP) 0.0025 M, Hill coefficient(dCTP) 0.6, concentration(Thymidine) 0 to 1e-05 M, concentration(dCTP) 0 to 0.0003 M, Ki(dCTP) 0.0002 M
Homo sapiens: thymidine kinase (EC 2.7.1.21), TK2 (O00142). Source: Inhibition of thymidine kinase by P1-(adenosine-5')-P5-(thymidine-5')-pentaphosphate (PMID 3457791).
  forward direction; tissue blast cell; inhibited by P1-(Adenosine-5')-P5-(thymidine-5')-pentaphosphate; rate law Competitive inhibition; pH 7.5, 37 °C; concentration(P1-(Adenosine-5')-P5-(thymidine-5')-pentaphosphate) 0 to 5e-07 M, Ki(P1-(Adenosine-5')-P5-(thymidine-5')-pentaphosphate) 1.4e-06 M, concentration(Thymidine) 2.5e-05 M, specific enz. activity 1.167e-06 katal l^-1, Km(ATP) 0.00011 M, concentration(ATP) 0.002 M
  forward direction; tissue blast cell; inhibited by P1-(Adenosine-5')-P5-(thymidine-5')-pentaphosphate; rate law Mixed inhibition; pH 7.5, 37 °C; concentration(ATP) 0.002 M, Km(Thymidine) 2.6e-06 M, concentration(P1-(Adenosine-5')-P5-(thymidine-5')-pentaphosphate) 0 to 5e-07 M, Ki(P1-(Adenosine-5')-P5-(thymidine-5')-pentaphosphate) 5.4e-06 M, specific enz. activity 1.167e-06 katal l^-1
  forward direction; tissue blast cell; inhibited by P1-(Adenosine-5')-P5-(thymidine-5')-pentaphosphate; IC50(P1-(Adenosine-5')-P5-(thymidine-5')-pentaphosphate) 5e-07 M, concentration(ATP) 2.7e-06 M, specific enz. activity 1.167e-06 katal l^-1, concentration(Thymidine) 5.5e-08 M, concentration(P1-(Adenosine-5')-P5-(thymidine-5')-pentaphosphate) 0 to 5e-07 M
Homo sapiens: thymidine kinase (EC 2.7.1.21), TK2 (O00142). Source: Purification and characterization of deoxycytidine kinase from acute myeloid leukemia cell mitochondria (PMID 8399394).
  forward direction; tissue acute myeloid leukemia cell; rate law Michaelis-Menten; pH 7.5, 37 °C; Vmax 1.067e-06 mol s^-1 g^-1, Km(Thymidine) 1.5e-05 M, concentration(unknown compound) 0.003 mg/ml, concentration(ATP) 0.005 M
Homo sapiens: thymidine kinase (EC 2.7.1.21), TK1 (P04183). Source: Cloning and characterization of the multisubstrate deoxyribonucleoside kinase of Drosophila melanogaster (PMID 10446143).
  forward direction; inhibited by 2'-Deoxyuridine; concentration(ATP) 0.0025 M, IC50(Deoxyuridine) 8.52e-05 ± 1.6e-05 M, concentration(Deoxythymidine) 1e-06 M
  forward direction; inhibited by 3'-Azido-2',3'-dideoxythymidine; concentration(Deoxythymidine) 1e-06 M, concentration(ATP) 0.0025 M, IC50(3'-Azido-2',3'-dideoxythymidine) 6.03e-06 ± 1.14e-06 M
  forward direction; inhibited by 5-Fluoro-2'-deoxyuridine; concentration(Deoxythymidine) 1e-06 M, IC50(5-Fluoro-2'-deoxyuridine) 2.98e-05 ± 8e-07 M, concentration(ATP) 0.0025 M
Homo sapiens: thymidine kinase (EC 2.7.1.21), TK1 (P04183). Source: Kinetics and Crystal Structure of the Wild-Type and the Engineered Y101F Mutant of Herpes simplex Virus Type 1 Thymidine Kinase Interacting with (North)-methanocarba-thymidine (PMID 10924157).
  forward direction; tissue lymphocyte; rate law Michaelis-Menten; recombinant; pH 7.2; concentration(Thymidine) 0 to 0.002 M, concentration(unknown compound) 0.07 mg/ml, kcat 0.71 ± 0.18 s^-1, Km(Thymidine) 4.9e-07 ± 8e-08 M, concentration(ATP) 0.005 M
  forward direction; tissue lymphocyte; inhibited by North-Methanocarbathymine; rate law Competitive inhibition; recombinant; pH 7.2; Ki(North-Methanocarbathymine) 0.00157 ± 0.0002 M, concentration(Thymidine) 0.002 M, concentration(unknown compound) 0.07 mg/ml, Km(Thymidine) 4.9e-07 ± 8e-08 M
Homo sapiens: thymidine kinase (EC 2.7.1.21), TK1 (P04183). Source: Effect of valine 106 on structure-function relation of cytosolic human thymidine kinase. Kinetic properties and oligomerization pattern of nine substitution mutants of V106 (PMID 15153115).
  forward direction; rate law Hill Cooperativity; recombinant; pH 7.5; Hill coefficient(Thymidine) 0.8 ± 0.07, S_half(Thymidine) 2.71e-05 ± 8.5e-06 M, concentration(ATP) 0.0025 M, concentration(unknown compound) 5e-06 mg/ml, Vmax 0.0001833 ± 2.167e-05 mol s^-1 g^-1, concentration(Thymidine) 0 to 8e-06 M
  forward direction; concentration(Enzyme) 5e-06 mg/ml, concentration(Thymidine) 0 to 8e-06 M, S_half(Thymidine) 1.27e-05 ± 3.2e-06 M, concentration(ATP) 0.0025 M, Hill coefficient(Thymidine) 0.8 ± 0.06, Vmax 0.0001333 ± 1.333e-05 mol s^-1 g^-1
  forward direction; concentration(Enzyme) 5e-06 mg/ml, Vmax 0.0001717 ± 3e-05 mol s^-1 g^-1, concentration(Thymidine) 0 to 8e-06 M, S_half(Thymidine) 2.94e-05 ± 1.64e-05 M, concentration(ATP) 0.0025 M, Hill coefficient(Thymidine) 0.8 ± 0.1
  forward direction; Vmax 0.00014 ± 3.167e-05 mol s^-1 g^-1, concentration(Enzyme) 5e-06 mg/ml, concentration(ATP) 0.0025 M, S_half(Thymidine) 4.3e-05 ± 2.8e-05 M, Hill coefficient(Thymidine) 0.8 ± 0.1, concentration(Thymidine) 0 to 8e-06 M
  forward direction; concentration(Thymidine) 0 to 8e-06 M, Vmax 6e-05 ± 3.333e-06 mol s^-1 g^-1, S_half(Thymidine) 4e-07 ± 1e-07 M, concentration(Enzyme) 5e-06 mg/ml, Hill coefficient(Thymidine) 1.9 ± 0.4, concentration(ATP) 0.0025 M
  forward direction; concentration(ATP) 0.0025 M, concentration(Thymidine) 0 to 8e-06 M, S_half(Thymidine) 3e-07 ± 2e-07 M, Hill coefficient(Thymidine) 1.6 ± 0.7, Vmax 6.167e-05 ± 3.333e-06 mol s^-1 g^-1, concentration(Enzyme) 5e-06 mg/ml
  forward direction; concentration(Enzyme) 5e-06 mg/ml, S_half(Thymidine) 7e-07 ± 1e-07 M, concentration(ATP) 0.0025 M, Hill coefficient(Thymidine) 1.4 ± 0.1, concentration(Thymidine) 0 to 8e-06 M, Vmax 3.667e-05 ± 1e-06 mol s^-1 g^-1
  forward direction; Vmax 6.833e-05 ± 1.667e-06 mol s^-1 g^-1, concentration(ATP) 0.0025 M, concentration(Enzyme) 5e-06 mg/ml, S_half(Thymidine) 4e-07 ± 1e-07 M, concentration(Thymidine) 0 to 8e-06 M, Hill coefficient(Thymidine) 1.9 ± 0.2
  forward direction; S_half(Thymidine) 6e-07 ± 8e-08 M, concentration(Thymidine) 0 to 8e-06 M, concentration(ATP) 0.0025 M, concentration(Enzyme) 5e-06 mg/ml, Hill coefficient(Thymidine) 1.5 ± 0.1, Vmax 4.833e-05 ± 1e-06 mol s^-1 g^-1
  forward direction; Hill coefficient(Thymidine) 1.5 ± 0.2, concentration(ATP) 0.0025 M, S_half(Thymidine) 8e-07 ± 1e-07 M, concentration(Enzyme) 5e-06 mg/ml, concentration(Thymidine) 0 to 8e-06 M, Vmax 8.167e-05 ± 3.333e-06 mol s^-1 g^-1
  forward direction; rate law Hill Cooperativity; recombinant; pH 7.5; Hill coefficient(Thymidine) 1.2 ± 0.05, concentration(ATP) 0.0025 M, concentration(Thymidine) 0 to 8e-06 M, Vmax 0.0001567 ± 3.333e-06 mol s^-1 g^-1, S_half(Thymidine) 6e-07 ± 5e-08 M, concentration(unknown compound) 5e-06 mg/ml
  forward direction; Vmax 0.00011 ± 3.333e-06 mol s^-1 g^-1, concentration(Enzyme) 5e-06 mg/ml, Hill coefficient(Thymidine) 1.3 ± 0.1, concentration(ATP) 0.0025 M, S_half(Thymidine) 3e-07 ± 3e-08 M, concentration(Thymidine) 0 to 8e-06 M
  forward direction; concentration(Thymidine) 0 to 8e-06 M, concentration(Enzyme) 5e-06 mg/ml, concentration(ATP) 0.0025 M, S_half(Thymidine) 9e-07 ± 1e-07 M, Hill coefficient(Thymidine) 1.2 ± 0.1, Vmax 0.0001383 ± 5e-06 mol s^-1 g^-1
  forward direction; concentration(Thymidine) 0 to 8e-06 M, Hill coefficient(Thymidine) 1.2 ± 0.1, concentration(Enzyme) 5e-06 mg/ml, Vmax 0.0001183 ± 3.333e-06 mol s^-1 g^-1, concentration(ATP) 0.0025 M, S_half(Thymidine) 4e-07 ± 4e-08 M
  forward direction; concentration(ATP) 0.0025 M, S_half(Thymidine) 3e-07 ± 1e-07 M, Vmax 5e-05 ± 1.667e-06 mol s^-1 g^-1, Hill coefficient(Thymidine) 1.7 ± 0.4, concentration(Enzyme) 5e-06 mg/ml, concentration(Thymidine) 0 to 8e-06 M
  forward direction; Hill coefficient(Thymidine) 2 ± 0.4, concentration(ATP) 0.0025 M, concentration(Enzyme) 5e-06 mg/ml, S_half(Thymidine) 4e-07 ± 1e-07 M, concentration(Thymidine) 0 to 8e-06 M, Vmax 5.167e-05 ± 1.667e-06 mol s^-1 g^-1
  forward direction; concentration(Enzyme) 5e-06 mg/ml, Hill coefficient(Thymidine) 1.4 ± 0.1, S_half(Thymidine) 1.2e-06 ± 1e-07 M, concentration(Thymidine) 0 to 8e-06 M, concentration(ATP) 0.0025 M, Vmax 6.833e-05 ± 1.667e-06 mol s^-1 g^-1
  forward direction; concentration(Enzyme) 5e-06 mg/ml, concentration(ATP) 0.0025 M, Vmax 6.5e-05 ± 1.667e-06 mol s^-1 g^-1, concentration(Thymidine) 0 to 8e-06 M, Hill coefficient(Thymidine) 1.8 ± 0.1, S_half(Thymidine) 7e-07 ± 1e-07 M
  forward direction; concentration(ATP) 0.0025 M, concentration(Thymidine) 0 to 8e-06 M, Vmax 4.833e-05 ± 1e-06 mol s^-1 g^-1, Hill coefficient(Thymidine) 1.5 ± 0.1, concentration(Enzyme) 5e-06 mg/ml, S_half(Thymidine) 6e-07 ± 1e-07 M
  forward direction; concentration(ATP) 0.0025 M, Hill coefficient(Thymidine) 1.6 ± 0.1, S_half(Thymidine) 8e-07 ± 1e-07 M, concentration(Thymidine) 0 to 8e-06 M, Vmax 7e-05 ± 1.667e-06 mol s^-1 g^-1, concentration(Enzyme) 5e-06 mg/ml
Homo sapiens: thymidine kinase (EC 2.7.1.21), TK1 (P04183). Source: Activity profiles of deoxynucleoside kinases and 5`-nucleotidases in cultured adipocytes and myoblastic cells: insights into mitochondrial toxicity of nucleoside analogs (PMID 15748706).
  forward direction; tissue CEM cell; specific enz. activity 7.193e-09 ± 8.85e-10 mol s^-1 g^-1, concentration(ATP) 0.005 M, concentration(Thymidine) 1.1e-05 M
Homo sapiens: thymidine kinase (EC 2.7.1.21), TK1 (P04183). Source: Diverging Substrate Specificity of Pure Human Thymidine Kinases 1 and 2 Against Antiviral Dideoxynucleosides (PMID 2026611).
  forward direction; tissue lymphocyte; rate law Michaelis-Menten; pH 8, 22 °C; Vmax/Km(Thymidine) 315.2 l g^-1 s^-1, concentration(Thymidine) 0 to 1e-05 M, concentration(ATP) 0.0025 M, Vmax 0.0001576 mol s^-1 g^-1, Km(Thymidine) 5e-07 M
  forward direction; tissue lymphocyte; inhibited by 3'-Azido-2',3'-dideoxythymidine; rate law Competitive inhibition; pH 8, 22 °C; Ki(3'-Azido-2',3'-dideoxythymidine) 6e-07 M, concentration(Thymidine) 0 to 1e-05 M, concentration(ATP) 0.0025 M
  forward direction; tissue lymphocyte; inhibited by 3'-Fluoro-2',3'-dideoxythymidine; rate law Competitive inhibition; pH 8, 22 °C; concentration(Thymidine) 0 to 1e-05 M, Ki(3'-Fluoro-2',3'-dideoxythymidine) 6e-06 M, concentration(ATP) 0.0025 M
  forward direction; tissue lymphocyte; inhibited by 2',3'-Didehydro-2',3'-dideoxythymidine; rate law Competitive inhibition; pH 8, 22 °C; Ki(2',3'-Didehydro-2',3'-dideoxythymidine) 0.002073 M, concentration(Thymidine) 0 to 1e-05 M, concentration(ATP) 0.0025 M
  forward direction; tissue lymphocyte; inhibited by 5-Fluorodeoxyuridine; rate law Competitive inhibition; pH 8, 22 °C; concentration(Thymidine) 0 to 1e-05 M, concentration(ATP) 0.0025 M, Ki(5-Fluorodeoxyuridine) 3e-06 M
  forward direction; tissue lymphocyte; inhibited by 2'-Deoxyuridine; rate law Competitive inhibition; pH 8, 22 °C; concentration(Thymidine) 0 to 1e-05 M, Ki(2'-Deoxyuridine) 3.6e-05 M, concentration(ATP) 0.0025 M
Homo sapiens: thymidine kinase (EC 2.7.1.21), TK1 (P04183). Source: Inhibition of thymidine kinase by P1-(adenosine-5')-P5-(thymidine-5')-pentaphosphate (PMID 3457791).
  forward direction; tissue blast cell; inhibited by P1-(Adenosine-5')-P5-(thymidine-5')-pentaphosphate; rate law Noncompetitive inhibition; pH 7.5, 37 °C; Ki(P1-(Adenosine-5')-P5-(thymidine-5')-pentaphosphate) 8.2e-06 M, Km(Thymidine) 1e-05 M, concentration(Thymidine) 5e-07 to 2e-05 M, concentration(P1-(Adenosine-5')-P5-(thymidine-5')-pentaphosphate) 0 to 3e-05 M, specific enz. activity 3e-07 katal l^-1, concentration(ATP) 0.002 M
  forward direction; tissue blast cell; inhibited by P1-(Adenosine-5')-P5-(thymidine-5')-pentaphosphate; rate law Competitive inhibition; pH 7.5, 37 °C; Ki(P1-(Adenosine-5')-P5-(thymidine-5')-pentaphosphate) 3.2e-07 M, concentration(P1-(Adenosine-5')-P5-(thymidine-5')-pentaphosphate) 0 to 1e-06 M, specific enz. activity 2.5e-06 katal l^-1, Km(ATP) 7e-05 M, concentration(ATP) 5e-05 to 0.001 M, concentration(Thymidine) 5e-05 M
  forward direction; tissue blast cell; inhibited by P1-(Adenosine-5')-P5-(thymidine-5')-pentaphosphate; specific enz. activity 1.167e-06 katal l^-1, IC50(P1-(Adenosine-5')-P5-(thymidine-5')-pentaphosphate) 5e-08 M, concentration(ATP) 7.5e-06 M, concentration(P1-(Adenosine-5')-P5-(thymidine-5')-pentaphosphate) 0 to 5e-07 M, concentration(Thymidine) 9e-08 M
  forward direction; tissue blast cell; inhibited by P1-(Adenosine-5')-P5-(thymidine-5')-pentaphosphate; Kd(P1-(Adenosine-5')-P5-(thymidine-5')-pentaphosphate) 2.5e-09 M
  forward direction; tissue blast cell; inhibited by P1-(Adenosine-5')-P5-(thymidine-5')-triphosphate; Kd(P1-(Adenosine-5')-P5-(thymidine-5')-triphosphate) 1.1e-09 M
  forward direction; tissue blast cell; inhibited by P1-(Adenosine-5')-P5-(thymidine-5')-tetraphosphate; Kd(P1-(Adenosine-5')-P5-(thymidine-5')-tetraphosphate) 2.9e-08 M
  forward direction; tissue blast cell; inhibited by P1-(Adenosine-5')-P5-(thymidine-5')-hexaphosphate; Kd(P1-(Adenosine-5')-P5-(thymidine-5')-hexaphosphate) 2.7e-09 M
  forward direction; tissue blast cell; inhibited by P1-(Adenosine-5')-P5-(thymidine-5')-pentaphosphate; rate law Inhibition; pH 7.5, 37 °C; Ki(P1-(Adenosine-5')-P5-(thymidine-5')-pentaphosphate) 1.2e-07 M, specific enz. activity 1.167e-06 katal l^-1, concentration(Thymidine) 1e-07 M, concentration(ATP) 7.5e-06 M, concentration(P1-(Adenosine-5')-P5-(thymidine-5')-pentaphosphate) 0 to 5e-07 M
  forward direction; tissue blast cell; inhibited by P1-(Adenosine-5')-P5-(thymidine-5')-triphosphate; rate law Inhibition; pH 7.5, 37 °C; concentration(Thymidine) 1e-07 M, Ki(P1-(Adenosine-5')-P5-(thymidine-5')-triphosphate) 1.2e-06 M, concentration(ATP) 7.5e-06 M, specific enz. activity 1.167e-06 katal l^-1
  forward direction; tissue blast cell; inhibited by P1-(Adenosine-5')-P5-(thymidine-5')-tetraphosphate; rate law Inhibition; pH 7.5, 37 °C; concentration(ATP) 7.5e-06 M, concentration(Thymidine) 1e-07 M, specific enz. activity 1.167e-06 katal l^-1, Ki(P1-(Adenosine-5')-P5-(thymidine-5')-tetraphosphate) 3.1e-07 M, concentration(P1-(Adenosine-5')-P5-(thymidine-5')-tetraphosphate) 0 to 6e-07 M
  forward direction; tissue blast cell; inhibited by P1-(Adenosine-5')-P5-(thymidine-5')-hexaphosphate; rate law Inhibition; pH 7.5, 37 °C; Ki(P1-(Adenosine-5')-P5-(thymidine-5')-hexaphosphate) 1.9e-07 M, concentration(P1-(Adenosine-5')-P5-(thymidine-5')-hexaphosphate) 0 to 6e-07 M, concentration(ATP) 7.5e-06 M, concentration(Thymidine) 1e-07 M, specific enz. activity 1.167e-06 katal l^-1

Reaction: ATP + Thymidine <-> ADP + dTMP (SABIO-RK)